MK-8776
organism not stated, Comparative Toxicogenomics Database, MeSH C559815

MK-8776 results in decreased activity of protein:
- CHEK1 (PMID 22510560)
